Reaction: NADH + H+ + 2-Oxohexanoate <-> NAD+ + 2-Hydroxycaproate (SABIO-RK)
MetaNetX Reaction: MNXR129650

Enterococcus faecalis: Acting on the CH-OH group of donors (EC 1.1). Source: Two forms of NAD-dependent D-mandelate dehydrogenase in Enterococcus faecalis IAM 10071 (PMID 11823242).
  2-Oxohexanoate + H+ + NADH => 2-Hydroxycaproate + NAD+; pH 7.5, 30 °C; Vmax 0.006 katal g^-1, concentration(NADH) 0.0001 M, Vmax/Km(2-Oxohexanoate) 1.433 katal M^-1 g^-1, Km(2-Oxohexanoate) 0.0042 M
  NADH + H+ + 2-Oxohexanoate => NAD+ + 2-Hydroxycaproate; pH 7.5, 30 °C; Km(2-Oxohexanoate) 0.0006 M, Vmax/Km(2-Oxohexanoate) 3.333 katal M^-1 g^-1, Vmax 0.002 katal g^-1, concentration(NADH) 0.0001 M
Enterococcus faecalis: (R)-2-hydroxyacid dehydrogenase (EC 1.1.1.272). Source: A new family of D-2-hydroxyacid dehydrogenases that comprises D-mandelate dehydrogenases and 2-ketopantoate reductases (PMID 18391442).
  2-Oxohexanoate + H+ + NADH => NAD+ + 2-Hydroxycaproate; rate law Michaelis-Menten; recombinant; pH 7.5, 30 °C; Km(2-Oxohexanoate) 0.0015 M, Vmax 0.003833 mol s^-1 g^-1, Vmax/Km(2-Oxohexanoate) 2.5 katal M^-1 g^-1
Lactobacillus delbrueckii subsp. bulgaricus: With NAD(+) or NADP(+) as acceptor (EC 1.1.1), hdhA (Q48534). Source: NAD(+)-dependent D-2-hydroxyisocaproate dehydrogenase of Lactobacillus delbrueckii subsp. bulgaricus. Gene cloning and enzyme characterization (PMID 7925358).
  2-Oxohexanoate + H+ + NADH => 2-Hydroxycaproate + NAD+; recombinant; pH 7.5, 25 °C; concentration(NADH) 0.0002 M, Km(2-Oxohexanoate) 2e-05 M, kcat/Km(2-Oxohexanoate) 6.5e+05 M^-1 s^-1, kcat 13 s^-1
Lactobacillus pentosus: D-lactate dehydrogenase (EC 1.1.1.28), P26298. Source: D-lactate dehydrogenase is a member of the D-isomer-specific 2-hydroxyacid dehydrogenase family. Cloning, sequencing, and expression in Escherichia coli of the D-lactate dehydrogenase gene of Lactobacillus plantarum (PMID 1840590).
  NADH + 2-Oxohexanoate + H+ => NAD+ + 2-Hydroxycaproate; recombinant; pH 7, 30 °C; concentration(NADH) 0.00012 M, Vmax 0.0003157 mol s^-1 g^-1, Km(2-Oxohexanoate) 0.04 M